FIG4
Type: protein
Organism: Homo sapiens
Identifier: Q92562
Protein name: Polyphosphoinositide phosphatase

Targets:
- FIG4 up-regulates the activity of MCOLN1 (indirect). PMID 23165282
- FIG4 is a component of PAS complex (complex). PMID 17556371
- FIG4 down-regulates the quantity of 1,2-dioctanoyl-sn-glycero-3-phospho-(1D-myo-inositol-3,5-bisphosphate)(5-) (small molecule) by chemical modification. PMID 23165282